SEED subsystem: Pyruvate:ferredoxin oxidoreductase

In mitochondria and most aerobic bacteria, oxidative pyruvate decarboxylation, a central step in energy metabolism, is catalyzed by the pyruvate dehydrogenase multienzyme complex. In archaea, most anaerobic bacteria, and amitochondriate eukaryotes, this reaction is catalyzed reversibly by a single enzyme, pyruvate:ferredoxin oxidoreductase (PFOR), the electron acceptor being either ferredoxin or flavodoxin. The enzyme contains [4Fe-4S] clusters and thiamine pyrophosphate. In strictly anaerobic microorganisms PFOR is involved in substrate-level phosphorylation. In many nitrogen-fixing microorganisms, it is the source of low-potential electrons for nitrogenase, whereas in acetogenic bacteria like Clostridium thermoaceticum, it links glycolysis to the Wood–Ljungdahl pathway of acetyl-CoA synthesis.

In contrast to pyruvate dehydrogenase, PFOR can also catalyze the reverse reaction, i.e., the reductive carboxylation of acetyl-CoA provided that a sufficiently low-potential electron donor (like ferredoxin) is available. It has been reported for many obligatory anaerobes, including some photosynthetic bacteria, and more recently for an extremely thermophilic aerobic microorganism. This reverse reaction is important for some autotrophs because it serves to assimilate CO2 into cell carbon.

Hypothetical NADPH-dependent oxidoreductases tend to cluster with both types of PFOR, they are encoded in this SS as auxiliary roles (AUX).

References:

1. Ragsdale SW. 2003. Pyruvate ferredoxin oxidoreductase and its radical intermediate. Chem Rev, 103(6):2333-46. Review. PMID: 12797832

2. Ikeda et al., 2006. Anabolic five subunit-type pyruvate:ferredoxin oxidoreductase from Hydrogenobacter thermophilus TK-6. Biochemical and Biophysical Research Communications 340 (2006) 76–82

2. Chabriere et al. 1999. Crystal structuresofthe key anaerobic enzyme pyruvate:ferredoxinoxidoreductase, free and in complex with pyruvate. Nature Structural Biology, 6:182-190

3. KLETZIN and ADAMS. 1996. Molecular and Phylogenetic Characterization of Pyruvate and 2-Ketoisovalerate Ferredoxin Oxidoreductases from Pyrococcus furiosus and Pyruvate Ferredoxin Oxidoreductase from Thermotoga maritima. J.Bact, 178:248–257

Literature:
Pyruvate ferredoxin oxidoreductase and its radical intermediate. Ragsdale SW Chemical reviews 2003 Jun, PMID 12797832
Helicobacter pylori porCDAB and oorDABC genes encode distinct pyruvate:flavodoxin and 2-oxoglutarate:acceptor oxidoreductases which mediate electron transport to NADP. Hughes NJ Journal of bacteriology 1998 Mar, PMID 9495749